cytidine deaminase
Rhea reaction RHEA:13433

Enzyme classification: EC 3.5.4.5, cytidine deaminase
Equation: 2'-deoxycytidine + H2O + H(+) = 2'-deoxyuridine + NH4(+)
Left side:
- 2'-deoxycytidine: CHEBI:15698; formula C9H13N3O4, charge 0; SMILES Nc1ccn([C@H]2C[C@H](O)[C@@H](CO)O2)c(=O)n1
- H2O [water]: CHEBI:15377; formula H2O, charge 0; SMILES O
- H(+) [hydron]: CHEBI:15378; formula H, charge 1; SMILES [H+]
Right side:
- 2'-deoxyuridine: CHEBI:16450; formula C9H12N2O5, charge 0; SMILES O=c1ccn([C@H]2C[C@H](O)[C@@H](CO)O2)c(=O)[nH]1
- NH4(+) [ammonium]: CHEBI:28938; formula H4N, charge 1; SMILES [NH4+]
Reaction SMILES (left to right): NC1=NC(=O)N([C@H]2C[C@H](O)[C@@H](CO)O2)C=C1.[H]O[H].[H+]>>O=C1C=CN([C@H]2C[C@H](O)[C@@H](CO)O2)C(=O)N1.[H][N+]([H])([H])[H]
Status: approved, chemically balanced.
Gene Ontology function: GO:0004126 cytidine deaminase activity
Cross-references: EcoCyc CYTIDEAM-RXN; MetaCyc CYTIDEAM-RXN; Reactome R-HSA-73608.6; KEGG R02485

Enzymes curated in Swiss-Prot (130 proteins, 124 organisms):
- Arabidopsis thaliana (Mouse-ear cress): CDA2, Cytidine deaminase 2 (O65571); CDA1, Cytidine deaminase 1 (O65896; physiological direction left-to-right; experimental; PMID:10024464, PMID:10469156); CDA5, Cytidine deaminase 5 (Q9S7L8); CDA3, Cytidine deaminase 3 (Q9S847); CDA6, Cytidine deaminase 6 (Q9SU86); CDA7, Cytidine deaminase 7 (Q9SU87); CDA8, Cytidine deaminase 8 (Q9XEX4)
- Homo sapiens (Human): CDA, Cytidine deaminase (P32320; physiological direction left-to-right; experimental; PMID:9596658)
- Mycobacterium tuberculosis (strain ATCC 25618 / H37Rv): cdd, Cytidine deaminase (P9WPH3; experimental; PMID:20035876)
- Saccharomyces cerevisiae (strain ATCC 204508 / S288c) (Baker's yeast): CDD1, Cytidine deaminase (Q06549; physiological direction left-to-right; experimental; PMID:10501935)
- Actinobacillus pleuropneumoniae serotype 3 (strain JL03): cdd, Cytidine deaminase (B0BQT2; by sequence model)
- Actinobacillus pleuropneumoniae serotype 5b (strain L20): cdd, Cytidine deaminase (A3N1Z1; by sequence model)
- Actinobacillus pleuropneumoniae serotype 7 (strain AP76): cdd, Cytidine deaminase (B3GYC3; by sequence model)
- Actinobacillus succinogenes (strain ATCC 55618 / DSM 22257 / CCUG 43843 / 130Z): cdd, Cytidine deaminase (A6VLF5; by sequence model)
- Aeromonas hydrophila subsp. hydrophila (strain ATCC 7966 / DSM 30187 / BCRC 13018 / CCUG 14551 / JCM 1027 / KCTC 2358 / NCIMB 9240 / NCTC 8049): cdd, Cytidine deaminase (A0KJH4; by sequence model)
- Aeromonas salmonicida (strain A449): cdd, Cytidine deaminase (A4SNI2; by sequence model)
- Aliivibrio fischeri (strain ATCC 700601 / ES114) (Vibrio fischeri): cdd, Cytidine deaminase (Q5E4R6; by sequence model)
- Aliivibrio fischeri (strain MJ11) (Vibrio fischeri): cdd, Cytidine deaminase (B5FEN2; by sequence model)
- Bacillus subtilis (strain 168): cdd, Cytidine deaminase (P19079)
- Citrobacter koseri (strain ATCC BAA-895 / CDC 4225-83 / SGSC4696): cdd, Cytidine deaminase (A8AE87; by sequence model)
- Cronobacter sakazakii (strain ATCC BAA-894) (Enterobacter sakazakii): cdd, Cytidine deaminase (A7MLJ4; by sequence model)
- Dictyostelium discoideum (Social amoeba): cda, Probable cytidine deaminase (Q54I82)
- Edwardsiella ictaluri (strain 93-146): cdd, Cytidine deaminase (C5BCM4; by sequence model)
- Enterobacter sp. (strain 638): cdd, Cytidine deaminase (A4WCI1; by sequence model)
- Erwinia tasmaniensis (strain DSM 17950 / CFBP 7177 / CIP 109463 / NCPPB 4357 / Et1/99): cdd, Cytidine deaminase (B2VIF3; by sequence model)
- Escherichia coli (strain 55989 / EAEC): cdd, Cytidine deaminase (B7LA09; by sequence model)
- Escherichia coli (strain ATCC 8739 / DSM 1576 / NBRC 3972 / NCIMB 8545 / WDCM 00012 / Crooks): cdd, Cytidine deaminase (B1IYC6; by sequence model)
- Escherichia coli (strain K12 / DH10B): cdd, Cytidine deaminase (B1X7N2; by sequence model)
- Escherichia coli (strain K12 / MC4100 / BW2952): cdd, Cytidine deaminase (C4ZSM3; by sequence model)
- Escherichia coli (strain K12): cdd, Cytidine deaminase (P0ABF6; by sequence model)
- Escherichia coli (strain SE11): cdd, Cytidine deaminase (B6I8J3; by sequence model)
- Escherichia coli (strain SMS-3-5 / SECEC): cdd, Cytidine deaminase (B1LKP0; by sequence model)
- Escherichia coli (strain UTI89 / UPEC): cdd, Cytidine deaminase (Q1R9T0; by sequence model)
- Escherichia coli O127:H6 (strain E2348/69 / EPEC): cdd, Cytidine deaminase (B7UFF9; by sequence model)
- Escherichia coli O139:H28 (strain E24377A / ETEC): cdd, Cytidine deaminase (A7ZNW5; by sequence model)
- Escherichia coli O157:H7: cdd, Cytidine deaminase (Q8X648; by sequence model)
- Escherichia coli O157:H7 (strain EC4115 / EHEC): cdd, Cytidine deaminase (B5YW75; by sequence model)
- Escherichia coli O17:K52:H18 (strain UMN026 / ExPEC): cdd, Cytidine deaminase (B7NCH2; by sequence model)
- Escherichia coli O1:K1 / APEC: cdd, Cytidine deaminase (A1AD04; by sequence model)
- Escherichia coli O45:K1 (strain S88 / ExPEC): cdd, Cytidine deaminase (B7MF55; by sequence model)
- Escherichia coli O6:H1 (strain CFT073 / ATCC 700928 / UPEC): cdd, Cytidine deaminase (Q8FFV3; by sequence model)
- Escherichia coli O6:K15:H31 (strain 536 / UPEC): cdd, Cytidine deaminase (Q0TFU8; by sequence model)
- Escherichia coli O7:K1 (strain IAI39 / ExPEC): cdd, Cytidine deaminase (B7NMA8; by sequence model)
- Escherichia coli O8 (strain IAI1): cdd, Cytidine deaminase (B7M4Y8; by sequence model)
- Escherichia coli O81 (strain ED1a): cdd, Cytidine deaminase (B7MXF5; by sequence model)
- Escherichia coli O9:H4 (strain HS): cdd, Cytidine deaminase (A8A204; by sequence model)
- Escherichia fergusonii (strain ATCC 35469 / DSM 13698 / CCUG 18766 / IAM 14443 / JCM 21226 / LMG 7866 / NBRC 102419 / NCTC 12128 / CDC 0568-73): cdd, Cytidine deaminase (B7LVA3; by sequence model)
- Haemophilus ducreyi (strain 35000HP / ATCC 700724): cdd, Cytidine deaminase (Q7VMJ6; by sequence model)
- Haemophilus influenzae (strain 86-028NP): cdd, Cytidine deaminase (Q4QK60; by sequence model)
- Haemophilus influenzae (strain ATCC 51907 / DSM 11121 / KW20 / Rd): cdd, Cytidine deaminase (P44325; by sequence model)
- Haemophilus influenzae (strain PittEE): cdd, Cytidine deaminase (A5UBV9; by sequence model)
- Haemophilus influenzae (strain PittGG): cdd, Cytidine deaminase (A5UEI7; by sequence model)
- Halalkalibacterium halodurans (strain ATCC BAA-125 / DSM 18197 / FERM 7344 / JCM 9153 / C-125) (Bacillus halodurans): cdd, Cytidine deaminase (Q9KD53)
- Histophilus somni (strain 129Pt) (Haemophilus somnus): cdd, Cytidine deaminase (Q0I4X6; by sequence model)
- Histophilus somni (strain 2336) (Haemophilus somnus): cdd, Cytidine deaminase (B0USP2; by sequence model)
- Klebsiella pneumoniae subsp. pneumoniae (strain ATCC 700721 / MGH 78578): cdd, Cytidine deaminase (A6TBN1; by sequence model)
- Klebsiella variicola (strain 342) (Klebsiella pneumoniae): cdd, Cytidine deaminase (B5XP65; by sequence model)
- Mannheimia succiniciproducens (strain KCTC 0769BP / MBEL55E): cdd, Cytidine deaminase (Q65RG8; by sequence model)
- Mus musculus (Mouse): Cda, Cytidine deaminase (P56389)
- Mycobacterium tuberculosis (strain CDC 1551 / Oshkosh): cdd, Cytidine deaminase (P9WPH2)
- Mycoplasmoides genitalium (strain ATCC 33530 / DSM 19775 / NCTC 10195 / G37) (Mycoplasma genitalium): cdd, Cytidine deaminase (P47298)
- Mycoplasmoides pirum (Mycoplasma pirum): cdd, Cytidine deaminase (P47718)
- Mycoplasmoides pneumoniae (strain ATCC 29342 / M129 / Subtype 1) (Mycoplasma pneumoniae): cdd, Cytidine deaminase (P75051)
- Pasteurella multocida (strain Pm70): cdd, Cytidine deaminase (Q9CP11; by sequence model)
- Pectobacterium atrosepticum (strain SCRI 1043 / ATCC BAA-672) (Erwinia carotovora subsp. atroseptica): cdd, Cytidine deaminase (Q6D3B4; by sequence model)
- Pectobacterium carotovorum subsp. carotovorum (strain PC1): cdd, Cytidine deaminase (C6DDS7; by sequence model)
- Photobacterium profundum (strain SS9): cdd, Cytidine deaminase (Q6LRI0; by sequence model)
- Photorhabdus laumondii subsp. laumondii (strain DSM 15139 / CIP 105565 / TT01) (Photorhabdus luminescens subsp. laumondii): cdd, Cytidine deaminase (Q7N6K3; by sequence model)
- Proteus mirabilis (strain HI4320): cdd, Cytidine deaminase (B4ESY3; by sequence model)
- Pseudoalteromonas translucida (strain TAC 125): cdd, Cytidine deaminase (Q3IBX5; by sequence model)
- Salmonella agona (strain SL483): cdd, Cytidine deaminase (B5EYN3; by sequence model)
- Salmonella arizonae (strain ATCC BAA-731 / CDC346-86 / RSK2980): cdd, Cytidine deaminase (A9MKS5; by sequence model)
- Salmonella choleraesuis (strain SC-B67): cdd, Cytidine deaminase (Q57MF5; by sequence model)
- Salmonella dublin (strain CT_02021853): cdd, Cytidine deaminase (B5FMZ9; by sequence model)
- Salmonella enteritidis PT4 (strain P125109): cdd, Cytidine deaminase (B5R153; by sequence model)
- Salmonella gallinarum (strain 287/91 / NCTC 13346): cdd, Cytidine deaminase (B5RC22; by sequence model)
- Salmonella heidelberg (strain SL476): cdd, Cytidine deaminase (B4TAK5; by sequence model)
- Salmonella newport (strain SL254): cdd, Cytidine deaminase (B4SY15; by sequence model)
- Salmonella paratyphi A (strain AKU_12601): cdd, Cytidine deaminase (B5BE52; by sequence model)
- Salmonella paratyphi A (strain ATCC 9150 / SARB42): cdd, Cytidine deaminase (Q5PE68; by sequence model)
- Salmonella paratyphi B (strain ATCC BAA-1250 / SPB7): cdd, Cytidine deaminase (A9N6L3; by sequence model)
- Salmonella paratyphi C (strain RKS4594): cdd, Cytidine deaminase (C0Q0V4; by sequence model)
- Salmonella schwarzengrund (strain CVM19633): cdd, Cytidine deaminase (B4TNP0; by sequence model)
- Salmonella typhi: cdd, Cytidine deaminase (Q8Z5A8; by sequence model)
- Salmonella typhimurium (strain LT2 / SGSC1412 / ATCC 700720): cdd, Cytidine deaminase (Q8ZNM0; by sequence model)
- Schizosaccharomyces pombe (strain 972 / ATCC 24843) (Fission yeast): pcd1, Putative cytidine deaminase (Q09190)
- Serratia proteamaculans (strain 568): cdd, Cytidine deaminase (A8GC32; by sequence model)
- Shewanella amazonensis (strain ATCC BAA-1098 / SB2B): cdd, Cytidine deaminase (A1S723; by sequence model)
- Shewanella baltica (strain OS155 / ATCC BAA-1091): cdd, Cytidine deaminase (A3D392; by sequence model)
- Shewanella baltica (strain OS185): cdd, Cytidine deaminase (A6WLY5; by sequence model)
- Shewanella baltica (strain OS195): cdd, Cytidine deaminase (A9KXF0; by sequence model)
- Shewanella baltica (strain OS223): cdd, Cytidine deaminase (B8EF35; by sequence model)
- Shewanella frigidimarina (strain NCIMB 400): cdd, Cytidine deaminase (Q083S7; by sequence model)
- Shewanella halifaxensis (strain HAW-EB4): cdd, Cytidine deaminase (B0TQV3; by sequence model)
- Shewanella loihica (strain ATCC BAA-1088 / PV-4): cdd, Cytidine deaminase (A3QDC9; by sequence model)
- Shewanella oneidensis (strain ATCC 700550 / JCM 31522 / CIP 106686 / LMG 19005 / NCIMB 14063 / MR-1): cdd, Cytidine deaminase (Q8EDG1; by sequence model)
- Shewanella pealeana (strain ATCC 700345 / ANG-SQ1): cdd, Cytidine deaminase (A8H5H1; by sequence model)
- Shewanella piezotolerans (strain WP3 / JCM 13877): cdd, Cytidine deaminase (B8CR83; by sequence model)
- Shewanella putrefaciens (strain CN-32 / ATCC BAA-453): cdd, Cytidine deaminase (A4Y5R0; by sequence model)
- Shewanella sediminis (strain HAW-EB3): cdd, Cytidine deaminase (A8FWK2; by sequence model)
- Shewanella sp. (strain ANA-3): cdd, Cytidine deaminase (A0KYD1; by sequence model)
- Shewanella sp. (strain MR-4): cdd, Cytidine deaminase (Q0HHI5; by sequence model)
- Shewanella sp. (strain MR-7): cdd, Cytidine deaminase (Q0HTT9; by sequence model)
- Shewanella sp. (strain W3-18-1): cdd, Cytidine deaminase (A1RL10; by sequence model)
- Shewanella woodyi (strain ATCC 51908 / MS32): cdd, Cytidine deaminase (B1KRC5; by sequence model)
- Shigella boydii serotype 18 (strain CDC 3083-94 / BS512): cdd, Cytidine deaminase (B2TVV2; by sequence model)
- Shigella boydii serotype 4 (strain Sb227): cdd, Cytidine deaminase (Q322V3; by sequence model)
- Shigella dysenteriae serotype 1 (strain Sd197): cdd, Cytidine deaminase (Q32EM3; by sequence model)
- Shigella flexneri: cdd, Cytidine deaminase (P0ABF7; by sequence model)
- Shigella flexneri serotype 5b (strain 8401): cdd, Cytidine deaminase (Q0T2Y0; by sequence model)
- Shigella sonnei (strain Ss046): cdd, Cytidine deaminase (Q3Z062; by sequence model)
- Sodalis glossinidius (strain morsitans): cdd, Cytidine deaminase (Q2NUD2; by sequence model)
- Sporosarcina psychrophila (Bacillus psychrophilus): cdd, Cytidine deaminase (Q9S3M0)
- Vibrio atlanticus (strain LGP32) (Vibrio splendidus (strain Mel32)): cdd, Cytidine deaminase (B7VPF1; by sequence model)
- Vibrio campbellii (strain ATCC BAA-1116): cdd, Cytidine deaminase (A7MVH6; by sequence model)
- Vibrio cholerae serotype O1 (strain ATCC 39315 / El Tor Inaba N16961): cdd, Cytidine deaminase (Q9KSM5; by sequence model)
- Vibrio cholerae serotype O1 (strain ATCC 39541 / Classical Ogawa 395 / O395): cdd, Cytidine deaminase (A5F1V7; by sequence model)
- Vibrio cholerae serotype O1 (strain M66-2): cdd, Cytidine deaminase (C3LLS7; by sequence model)
- Vibrio parahaemolyticus serotype O3:K6 (strain RIMD 2210633): cdd, Cytidine deaminase (Q87Q52; by sequence model)
- Vibrio vulnificus (strain CMCP6): cdd, Cytidine deaminase (Q8DA31; by sequence model)
- Vibrio vulnificus (strain YJ016): cdd, Cytidine deaminase (Q7MK48; by sequence model)
- Yersinia pestis: cdd, Cytidine deaminase (Q8ZG08; by sequence model)
- Yersinia pestis (strain Pestoides F): cdd, Cytidine deaminase (A4TKN7; by sequence model)
- Yersinia pestis bv. Antiqua (strain Angola): cdd, Cytidine deaminase (A9R1B9; by sequence model)
- Yersinia pestis bv. Antiqua (strain Antiqua): cdd, Cytidine deaminase (Q1C9U7; by sequence model)
- Yersinia pestis bv. Antiqua (strain Nepal516): cdd, Cytidine deaminase (Q1CGT5; by sequence model)
- Yersinia pseudotuberculosis serotype I (strain IP32953): cdd, Cytidine deaminase (Q66C79; by sequence model)
- Yersinia pseudotuberculosis serotype IB (strain PB1/+): cdd, Cytidine deaminase (B2JZJ6; by sequence model)
- Yersinia pseudotuberculosis serotype O:1b (strain IP 31758): cdd, Cytidine deaminase (A7FJK3; by sequence model)
- Yersinia pseudotuberculosis serotype O:3 (strain YPIII): cdd, Cytidine deaminase (B1JPZ5; by sequence model)

Literature: PMID:2526291, PMID:13366999, PMID:10024464, PMID:7923172
